Target: TRDMT1
Organism: Homo sapiens
Identifier: O14717
Protein name: tRNA (cytosine(38)-C(5))-methyltransferase

Regulation collected from pathway and interaction resources:
- Signalling regulators without a cited paper, each acts on TRDMT1: TRIM24 [PhosphoPoint]
- AR (Androgen receptor) regulates transcription of TRDMT1 [HTRIdb; PMID 20610535]
- FOXP3 (Forkhead box protein P3) regulates transcription of TRDMT1 [HTRIdb; PMID 20554955]
- TP53 (Cellular tumor antigen p53) induces transcription of TRDMT1 [HTRI, HTRIdb, DoRothEA confidence D; PMID 16980608]
- Binding partners, no direction known: COPS6 [HPRD, SPIKE; PMID 16169070]; DDX24 [HPRD, SPIKE; PMID 16169070]; EEF1A1 [HPRD, SPIKE; PMID 16169070]; SETDB1 [HPRD, SPIKE; PMID 16169070]; STX1A [HPRD, SPIKE; PMID 16169070]; UNC119 [HPRD, SPIKE; PMID 16169070]; UTP14A [HPRD, SPIKE; PMID 16169070]

Intercellular roles and location: intracellular